Betiatide (USAN)
KEGG drug D03105

Properties
  Formula: C15H17N3O6S
  Exact mass: 367.0838
  Mol weight: 367.38

Efficacy
  Diagnostic aid

Comment
  Product: D03105<US>

Cross-references
  CAS: 103725-47-9
  PubChem: 17397260
  LigandBox: D03105
